L-Arabinose (cpd00224) in ModelSEED biochemistry

formula C5H10O5, charge 0, mass 150.0; SMILES OC1OC[C@H](O)[C@H](O)[C@H]1O; InChIKey SRBFZHDQGSBBOR-HWQSCIPKSA-N

Synonyms: aldehydo-L-arabinose; L-(+)-Arabinose; L-Arabinopyranose; L-arabinopyranose; WURCS=2.0/1,1,0/[a211h-1x_1-5]/1/

KEGG C00259; MetaCyc CPD-15699, L-arabinopyranose; ChEBI 17535; BiGG arab__L

Formed in:
- NAD + L-Lyxitol <=> NADH + H+ + L-Arabinose (rxn01290, EC 1.1.1.21)
- NADP + L-Lyxitol <=> NADPH + H+ + L-Arabinose (rxn01291, EC 1.1.1.21)
- H2O [inside] + ATP [inside] + L-Arabinose [outside] => ADP [inside] + Phosphate [inside] + H+ [inside] + L-Arabinose [inside] (rxn05173)
- H+ [outside] + L-Arabinose [outside] <=> H+ [inside] + L-Arabinose [inside] (rxn05500)
- H2O + beta-L-Arabinoside <=> Alcohol + L-Arabinose (rxn06035, EC 3.2.1.88)
- H2O => L-Arabinose (rxn06036, EC 3.2.1.55)
- H+ [outside] + L-Arabinose [inside] <=> H+ [inside] + L-Arabinose [outside] (rxn08141)
- L-Arabinose [inside] <=> L-Arabinose [outside] (rxn08142)
- 3 H2O + Arabinan <=> 3 L-Arabinose (rxn09988, EC 3.2.1.55)
- H2O + UDP-L-arabinose => UDP + H+ + L-Arabinose (rxn34563)
- H2O + ginsenoside Rb2 <=> L-Arabinose + ginsenoside Rd (rxn41372)
- 2 H2O + ginsenoside Rb2 => D-Glucose + L-Arabinose + ginsenoside F2 (rxn41805)
- L-Arabinofuranose <=> L-Arabinose (rxn45051)
- L-Arabinose <=> L-Arabinose (rxn60771)
Consumed in:
- ATP + L-Arabinose <=> ADP + H+ + beta-L-Arabinose 1-phosphate (rxn01287, EC 2.7.1.46)
- NAD + L-Arabinose <=> NADH + H+ + L-Arabinono-1,5-lactone (rxn01288, EC 1.1.1.122)
- NAD + L-Arabinose <=> NADH + H+ + L-Arabinono-1,4-lactone (rxn01289, EC 1.1.1.46)
- L-Arabinose <=> L-Ribulose (rxn01292, EC 5.3.1.4)
- L-Arabinose <=> beta-L-Arabinose (rxn11289)